gibberellin biosynthesis IV (Gibberella fujikuroi) (MetaCyc pathway; reactions matched in BKMS-react)

- ent-kaurene oxidase (EC 1.14.13.78): ent-kaurene + dioxygen + reduced [NADPH-hemoprotein reductase] = ent-kaurenol + H2O + oxidized [NADPH-hemoprotein reductase]
   note: Requires cytochrome P450. Catalyzes three successive oxidations of the 4-methyl group of ent-kaurene giving kaurenoic acid.; natural substrates, generic, protein
   ids: MetaCyc 1.14.13.78-RXN
- ent-kaurenoic acid oxidase (EC 1.14.13.79): ent-kaur-16-en-19-oate + dioxygen + reduced [NADPH-hemoprotein reductase] = ent-7alpha-hydroxykaur-16-en-19-oate + H2O + oxidized [NADPH-hemoprotein reductase]
   note: Requires cytochrome P450. Catalyses three successive oxidations of ent-kaurenoic acid. The second step includes a ring-B contraction giving the gibbane skeleton. In pumpkin (Cucurbita maxima) ent-6α,7α-dihydroxykaur-16-en-19-oate is also formed. ; natural substrates, generic, protein
   ids: MetaCyc 1.14.13.79-RXN
- no enzyme assigned: ent-kaurenol + reduced [NADPH-hemoprotein reductase] + dioxygen = ent-kaurenal + oxidized [NADPH-hemoprotein reductase] + H2O
   note: This reaction is considered a second official reaction for EC 1.14.13.78. It is not marked as official due to a limitation in Pathway Tools, which permits only one official reaction per EC number. ; natural substrates, generic, protein
   ids: MetaCyc RXN-5242
-  (EC 1.14.14): gibberellin A12-aldehyde + dioxygen + reduced [NADPH-hemoprotein reductase] = gibberellin A14-aldehyde + H2O + oxidized [NADPH-hemoprotein reductase]
   note: natural substrates, generic, protein
   ids: MetaCyc RXN-6545
-  (EC 1.14.14): gibberellin A14-aldehyde + reduced [NADPH-hemoprotein reductase] + dioxygen = gibberellin A14 + oxidized [NADPH-hemoprotein reductase] + H2O + H+
   note: natural substrates, generic, protein
   ids: MetaCyc RXN-6549
- no enzyme assigned: ent-kaurenal + reduced [NADPH-hemoprotein reductase] + dioxygen = ent-kaur-16-en-19-oate + oxidized [NADPH-hemoprotein reductase] + H2O + H+
   note: natural substrates, generic, protein
   ids: MetaCyc RXN-7580
-  (EC 1.14.19): gibberellin A4 + dioxygen + reduced two electron carrier = gibberellin A7 + H2O + oxidized electron carrier
   note: natural substrates, generic
   ids: MetaCyc RXN-7617
-  (EC 1.14.14): gibberellin A14 + dioxygen + reduced [NADPH-hemoprotein reductase] + H+ = gibberellin A4 + CO2 + oxidized [NADPH-hemoprotein reductase] + H2O
   note: natural substrates, generic, protein
   ids: MetaCyc RXN-7619
-  (EC 1.14.14): gibberellin A7 + dioxygen + reduced [NADPH-hemoprotein reductase] = gibberellin A3 + H2O + oxidized [NADPH-hemoprotein reductase]
   note: natural substrates, generic, protein
   ids: MetaCyc RXN-7621
-  (EC 1.14.14): gibberellin A12 + dioxygen + reduced [NADPH-hemoprotein reductase] + H+ = gibberellin A9 + CO2 + oxidized [NADPH-hemoprotein reductase] + H2O
   note: natural substrates, generic, protein
   ids: MetaCyc RXN-7624
-  (EC 1.14.19): gibberellin A9 + dioxygen + reduced two electron carrier = gibberellin A120 + H2O + oxidized electron carrier
   note: natural substrates, generic
   ids: MetaCyc RXN-7625
-  (EC 1.14.11): gibberellin A9 + dioxygen + reduced two electron carrier = gibberellin A40 + H2O + oxidized electron carrier
   note: natural substrates, generic
   ids: MetaCyc RXN-7634
- no enzyme assigned: ent-7alpha-hydroxykaur-16-en-19-oate + reduced [NADPH-hemoprotein reductase] + dioxygen = gibberellin A12-aldehyde + oxidized [NADPH-hemoprotein reductase] + H2O
   note: The conversion of ent-7α-hydroxy kaurenoic acid to GA12-aldehyde involves the contraction of ring B from six C atoms to five, thereby transforming the ent-kaurane carbon skeleton to the ent-gibberellane structure.; natural substrates, generic, protein
   ids: MetaCyc RXN1F-160
- no enzyme assigned: gibberellin A12-aldehyde + reduced [NADPH-hemoprotein reductase] + dioxygen = gibberellin A12 + oxidized [NADPH-hemoprotein reductase] + H2O + H+
   note: natural substrates, generic, protein
   ids: MetaCyc RXN1F-161
-  (EC 1.14.14): gibberellin A4 + dioxygen + reduced [NADPH-hemoprotein reductase] = gibberellin A1 + H2O + oxidized [NADPH-hemoprotein reductase]
   note: natural substrates, generic, protein
   ids: MetaCyc RXN1F-166
Gene names in square brackets are Swiss-Prot proteins with that EC number.